Pathway figure: Interaction of marine compounds on survival and apoptotic signaling molecules
Paper: Cell Survival and Apoptosis Signaling as Therapeutic Target for Cancer: Marine Bioactive Compounds. Senthilkumar Kalimuthu, et al. Int J Mol Sci. 2013 Feb;14(2):2334-2354. PMC3587990, Figure 4
Text mining of the figure suggests these Homo sapiens genes: MTOR, BAX, BAD, XIAP

Caption: Interaction of marine compounds on survival and apoptotic signaling molecules. Regulation of this pathway with marine compounds; arrow indicates activation and blocked arrow indicates inhibition of the molecules.
